MNXR162069: Phospholipid: diacylglycerol acyltransferase (16:0/16:0/18:2(9Z,12Z))

Reaction: Phosphatidylethanolamine(16:1(9Z)/18:2(9Z,12Z)) + 1,2-dihexadecanoyl-sn-glycerol = Triacylglycerol (16:0/16:0/18:2(9Z,12Z)) + a 1-acyl-sn-glycero-3-phosphoethanolamine (n-C16:1)
Not balanced or not checked.
Compounds:
- Phosphatidylethanolamine(16:1(9Z)/18:2(9Z,12Z)) (MNXM1093859; biggM:pe1619Z182n6)
- 1,2-dihexadecanoyl-sn-glycerol (MNXM3132; chebi:82929), C35H68O5, charge 0, SMILES CCCCCCCCCCCCCCCC(=O)OC[C@H](CO)OC(=O)CCCCCCCCCCCCCCC
- Triacylglycerol (16:0/16:0/18:2(9Z,12Z)) (MNXM1094174; biggM:tag160160182n6)
- a 1-acyl-sn-glycero-3-phosphoethanolamine (n-C16:1) (MNXM6601; metacycM:CPD0-2151), C21H42NO7P, charge 0, SMILES CCCCCCCCC=CCCCCCC(=O)OC[C@@H](O)COP(=O)([O-])OCC[NH3+]

The same reaction in each source database:
- BiGG PLDAGAT_PALM_PALM_LNA_PE_11_c (Phospholipid: diacylglycerol acyltransferase (16:0/16:0/18:2(9Z,12Z))): 1-Acyl-sn-glycero-3-phosphoethanolamine (n-C16:1) + Triacylglycerol (16:0/16:0/18:2(9Z,12Z)) = 1,2-Diacyl-sn-glycerol (dihexadecanoyl, n-C16:0) + Phosphatidylethanolamine(16:1(9Z)/18:2(9Z,12Z))
